Pathway figure: Putative biosynthetic pathway toward abietane diterpenoids in Tripterygium
Paper: Biosynthesis of Diterpenoids in Tripterygium Adventitious Root Cultures. Fainmarinat S. Inabuy, et al. Plant Physiol. 2017 Sep;175(1):92-103. PMC5580761, F2

Caption: Putative biosynthetic pathway toward abietane diterpenoids in Tripterygium. Metabolites found in this study are boxed. The numbering of the carbons forming the abietane skeleton is indicated using dehydroabietic acid as an example. Reactions requiring multiple steps are indicated by dotted arrows. The numbering of metabolites is the same as in .
